Data on one enzyme class from the literature (BRENDA) (part 2 of 5)

Chavan, A.J.; Ensoe, C.M.; Wu, P.; Haley, B.E.; Tai, H.H. Photoaffinity labeling of human placental NAD+-linked 15-hydroxyprostaglandin dehydrogenase with [alpha-32]2N3NAD+ (1993), J. Biol. Chem., 268, 16437-16442.
Organisms: Homo sapiens
Cofactors: 2-Azido-NAD+ (2.4% of activity with NAD+)
Inhibitors (-): 2-azido NAD+ (photoaffinity analog of NAD+, 0.115 mM, complete inactivation)
Source tissue: placenta
Cloning: expression in Escherichia coli

Höhl, W.; Stahl, B.; Mundkowski, R.; Hofmann, U.; Meese, C.O.; Kuhlmann, U.; Schlegel, W. Mass determination of 15-hydroxyprostaglandin dehydrogenase from human placenta and kinetic studies with (5Z,8E,10E,12S)-12-hydroxy-5,8,10,-heptadecatrienoic acid as substrate (1993), Eur. J. Biochem., 214, 67-73.
Organisms: Homo sapiens
Substrates and products: (5Z,8E,10E,12S)-12-hydroxy-5,8,10-heptadecatrienoic acid + NAD+ -> (5Z,8E,10E)-12-oxo-5,8,10-heptadecatrienoic acid + NADH
KM: 0.00765 mM for (5Z,8E,10E,12S)-12-hydroxy-5,8,10-heptadecatrienoic acid; 0.01 mM for prostaglandin E2; 0.117 mM for NAD+
Specific activity: 6.4 µmol/min/mg
Source tissue: placenta
Subunits: monomer (1 * 28000, SDS-PAGE)
Molecular weight: 28000 Da (gel filtration, MALDI-MS)

Sakuma, S.; Fujimoto, Y.; Nakagawa, H.; Hachiki, S.; Nishida, H.; Fujita, T. Effect of 13-hydroperoxyoctadecadienoic acid on 15-hydroxy prostaglandin dehydrogenase activity in rabbit kidney cortex (1993), Prostaglandins, 46, 157-165.
Organisms: Oryctolagus cuniculus
Inhibitors (-): (9Z,12E)-13-hydroxyoctadeca-9,12-dienoic acid (0.01 mM, 45% inhibition); 13-hydroxyperoxyoctadecadienoic acid (0.001 mM to 0.01 mM, 50% inhibition with 0.003 mM, uncompetitive inhibition vs. NAD+, noncompetitive vs. prostaglandin E2); linoleic acid (0.01 mM, 30% inhibition)
Source tissue: kidney (cortex)

Ensoe, C.M.; Tai, H.H. Bacterial expression and site-directed mutagenesis of two critical residues (tyrosine-151 and lysine-155) of human placental NAD+-dependent 15-hydroxyprostaglandin dehydrogenase (1994), Biochim. Biophys. Acta, 1208, 151-156.
Organisms: Homo sapiens
Substrates and products: prostaglandin A1 + NAD+ -> 15-ketoprostaglandin A1 + NADH + H+; prostaglandin A2 + NAD+ -> 15-ketoprostaglandin A2 + NADH + H+; prostaglandin E1 + NAD+ -> 15-ketoprostaglandin E1 + NADH + H+
KM: 0.0039 mM for prostaglandin E2 (recombinant enzyme expressed in E. coli); 0.0045 mM for prostaglandin A1 (recombinant enzyme expressed in E. coli); 0.005 mM for prostaglandin E1 (recombinant enzyme expressed in E. coli); 0.022 mM for NAD+ (recombinant enzyme expressed in E. coli); 0.022 mM for Prostaglandin A2 (recombinant enzyme expressed in E. coli); 0.04 mM for prostaglandin F2alpha (recombinant enzyme expressed in E. coli); 0.063 mM for 6-oxo-prostaglandin F1alpha (recombinant enzyme expressed in E. coli)
Specific activity: 19.8 µmol/min/mg (recombinant enzyme)
Source tissue: placenta
Variants: K155L (inactive enzyme); K155Q (inactive enzyme); Y151A (inactive enzyme); Y151F (inactive enzyme); Y151S (inactive enzyme)
Subunits: monomer (1 * 29000, recombinant enzyme, SDS-PAGE)
Molecular weight: 29000 Da (recombinant enzyme expressed in E. coli, western-blot)
Storage: -20°C, 20% glycerol, 4 weeks, no loss of activity; 4°C, 20% glycerol, 4 weeks, 25% loss of activity

Okita, R.T.; Okita, J.R. Prostaglandin-metabolizing enzymes during pregnancy: characterization of NAD+-dependent prostaglandin dehydrogenase, carbonyl reductase, and cytochrome P450-dependent prostaglandin omega-hydroxylase (1996), CRC Crit. Rev. Biochem., 31, 101-126.
Organisms: Bos taurus, Homo sapiens, Oryctolagus cuniculus, Rattus norvegicus, Sus scrofa
Substrates and products: (5Z,13E)-(15S)-11alpha,15-dihydroxy-9-oxoprost-5,13-dienoate + NAD+ -> (5Z,13E)-11alpha-hydroxy-9,15-dioxoprost-5,13-dienoate + NADH + H+ [Homo sapiens, Oryctolagus cuniculus]; (5Z,8E,10E,12S)-12-hydroxy-5,8,10-heptadecatrienoic acid + NAD+ -> (5Z,8E,10E)-12-oxo-5,8,10-heptadecatrienoic acid + NADH [Homo sapiens, Oryctolagus cuniculus]; 11alpha,15(S)-dihydroxy-9-ketoprost-5,13-dienoic acid + NAD(P)+ -> 11alpha-hydroxy-9,15-diketoprost-5,13-dienoic acid + NADH [Homo sapiens, Sus scrofa, Bos taurus, Oryctolagus cuniculus]; 15-hydroxyeicosatetraenoic acid + NAD+ -> 15-ketoeicosatetraenoic acid + NADH [Oryctolagus cuniculus]; 19-hydroxyprostaglandin E1 + NAD+ -> 19-hydroxy-15-oxoprostaglandin E1 + NADH [Oryctolagus cuniculus]; 20-hydroxyprostaglandin E1 + NAD+ -> 20-hydroxy-15-ketoprostaglandin E1 + NADH [Oryctolagus cuniculus]; prostaglandin A1 + NAD+ -> 15-ketoprostaglandin A1 + NADH + H+ [Homo sapiens, Oryctolagus cuniculus]; prostaglandin D2 + NAD+ -> 15-ketoprostaglandin D2 + NADH + H+ [Oryctolagus cuniculus]; prostaglandin E1 + NAD+ -> ? + NADH [Oryctolagus cuniculus]; prostaglandin E3 + NAD+ -> 15-keto-prostaglandin E3 + NADH + H+ [Oryctolagus cuniculus]; prostaglandin F2alpha + NAD+ -> 15-ketoprostaglandin F2alpha + NADH + H+ [Homo sapiens, Sus scrofa, Oryctolagus cuniculus]
Inhibitors (-): 2-hydroxy-5-(3,5-dimethoxycarbonyl-benzoyl)-benzene acetic acid (1000 times more potent inhibitor than sulfaphasalazine) [Bos taurus, Homo sapiens]; acrolein (irreversible inhibition) [Sus scrofa]; ethanol [Homo sapiens, Rattus norvegicus]; not inhibitited by iodoacetimide [Homo sapiens]; N-Chlorosuccinimide [Sus scrofa]; pyridoxal 5'-phosphate [Homo sapiens]; sulphasalazine (anticolitic drug) [Bos taurus, Homo sapiens]; Tetranitromethane [Homo sapiens]
KM: 0.012 mM for (5Z,8E,10E,12S)-12-hydroxy-5,8,10-heptadecatrienoic acid [Oryctolagus cuniculus]; 0.016 mM for 15-hydroxyeicosatetraenoic acid [Oryctolagus cuniculus]; 0.033 mM for prostaglandin E1 [Oryctolagus cuniculus]; 0.038 mM for prostaglandin A1 [Oryctolagus cuniculus]; 0.059 mM for prostaglandin E2 [Oryctolagus cuniculus]; 0.077 mM for 19-hydroxyprostaglandin E1 [Oryctolagus cuniculus]; 0.077 mM for prostaglandin E3 [Oryctolagus cuniculus]; 0.133 mM for prostaglandin F2alpha [Oryctolagus cuniculus]; 0.283 mM for 20-hydroxyprostaglandin E1 [Oryctolagus cuniculus]; 0.741 mM for Prostaglandin D2 [Oryctolagus cuniculus]
Specific activity: 6.1 pmol/min per 1000000 cells, enzyme activity in LNCaP cells [Homo sapiens]

Tong, M.; Tai, H.H. Induction of NAD+-linked 15-hydroxyprostaglandin dehydrogenase expression by androgens in human prostate cancer cells (2000), Biochem. Biophys. Res. Commun., 276, 77-81.
Organisms: Homo sapiens
Natural substrates and products: (5Z,13E)-(15S)-11alpha,15-dihydroxy-9-oxoprost-5,13-dienoate + NAD+ -> (5Z,13E)-11alpha-hydroxy-9,15-dioxoprost-5,13-dienoate + NADH + H+ (key step in prostaglandin inactivation)
Substrates and products: (5Z,13E)-(15S)-11alpha,15-dihydroxy-9-oxoprost-5,13-dienoate + NAD+ -> (5Z,13E)-11alpha-hydroxy-9,15-dioxoprost-5,13-dienoate + NADH + H+ (i.e. 15-hydroxyprostaglandin or (15S)-PGE2)
Cofactors: NAD+
Activators (+): 17beta-estradiol (slight activation); dihydrotestosterone; the enzyme is induced by the androgens dihydrotestosterone or testosterone and, to a lesser extent, by 17beta-estradiol and progesterone in androgen-sensitive LNCaP cells, not in hormone-independent PC3 cells, the induction of 15-PGDH is not blocked by steroid receptor antagonist RU 486 nor by antiandrogen, flutamide, but is inhibited by tyrosine kinase inhibitor, genistein, and by ERK kinase inhibitor, PD 98059, but not by protein kinase C inhibitor GF109203X, thus androgens induce 15-PGDH gene expression through an unconventional nongenomic pathway, no induction by dexamethasone, hydrocortisone, and RU 486; progesterone; testosterone
Inhibitors (-): genistein; PD 98059 (an ERK kinase inhibitor)
Specific activity: in vivo activity in absence and presence of different androgens, overview
Source tissue: LNCaP cell; prostate cancer cell; prostate gland (androgen-sensitive cancer cells LNCaP and hormone-independent PC3 cells, enzyme expression is induced by steroids)
pH optimum: 7.5 (assay at)
Temperature optimum: 37 °C (assay at)

Fujimori, K.; Okada, T.; Urade, Y. Expression of NADP(+)-Dependent 15-Hydroxyprostaglandin Dehydrogenase mRNA in Monkey Ocular Tissues and Characterization of Its Recombinant Enzyme (2002), J. Biochem., 131, 383-389.
Organisms: Macaca fascicularis
Natural substrates and products: (5Z,13E)-(15S)-11alpha,15-dihydroxy-9-oxoprost-5,13-dienoate + NAD+ -> (5Z,13E)-11alpha-hydroxy-9,15-dioxoprost-5,13-dienoate + NADH + H+
Source tissue: cornea (low expression); liver; lung
Subunits: dimer (2 * 28900, deduced from nucleotide sequence)
Molecular weight: 28900 Da (2 * 28900, deduced from nucleotide sequence)
Cloning: cloning of cDNA

Tai, H.H.; Ensor, C.M.; Zhou, H.; Yan, F. Structure and function of human NAD+-linked 15-hydroxyprostaglandin dehydrogenase (2002), Adv. Exp. Med. Biol., 507, 245-250.
Organisms: Homo sapiens
Natural substrates and products: (5Z,13E)-(15S)-11alpha,15-dihydroxy-9-oxoprost-5,13-dienoate + NAD+ -> (5Z,13E)-11alpha-hydroxy-9,15-dioxoprost-5,13-dienoate + NADH + H+
KM: 0.0039 mM for (5Z,13E)-(15S)-11alpha,15-dihydroxy-9-oxoprost-5,13-dienoate; 0.046 mM for NAD+
Variants: C152A (similar activity as wild-type); C152F (no activity); C182A (no activity); C182F (no activity); C42A (similar activity as wild-type); C45F (similar activity as wild-type); C63A (similar activity as wild-type); C63F (10% of wild-type activity); D64E (no activity); D64K (low activity); D64N (similar activity as wild type); D86E (similar activity as wild type); D86N (similar activity as wild type); L155L (no activity); L155Q (no activity); C-terminal truncation decreases activity; S138A (no activity); T188A (no activity); T188S (substantial activity, lower than wild-type); T188Y (no activity); Y151A (no activity); Y151F (no activity); Y151S (no activity)

Cho, H.; Tai, H.H. Thiazolidinediones as a novel class of NAD(+)-dependent 15-hydroxyprostaglandin dehydrogenase inhibitors (2002), Arch. Biochem. Biophys., 405, 247-251.
Organisms: Homo sapiens
Natural substrates and products: (5Z,13E)-(15S)-11alpha,15-dihydroxy-9-oxoprost-5,13-dienoate + NAD+ -> (5Z,13E)-11alpha-hydroxy-9,15-dioxoprost-5,13-dienoate + NADH + H+
Inhibitors (-): 4-methoxybenzyl-2,4-thiazolidinedione; 4-methoxybenzylidene-2,4-thiazolidinedione; 5-[4-((1-methyl)-cyclohexylmethoxy)benzylidene]-2,4-thiazolidenedione; 5-[4-((1-methyl)-cyclohexylmethoxy)benzyl]-2,4-thiazolidenedione (trivial name ciglitazone); 5-[4-(benzoxy)benzylidene]-2,4-thiazolidenedione; 5-[4-(cyclohexylbutoxy)benzylidene]-2,4-thiazolidenedione; 5-[4-(cyclohexylethoxy)benzylidene]-2,4-thiazolidenedione; 5-[4-(cyclohexylmethoxy)benzylidene]-2,4-thiazolidenedione; 5-[4-(cyclohexyloxy)benzylidene]-2,4-thiazolidenedione; 5-[4-(cyclohexylpropoxy)benzylidene]-2,4-thiazolidenedione; ciglitazone; rosiglitazone; troglitazone
Ki: 0.00009 mM for 5-[4-(cyclohexylethoxy)benzylidene]-2,4-thiazolidenedione (37°C, pH 7.5); 0.00011 mM for 5-[4-(cyclohexylpropoxy)benzylidene]-2,4-thiazolidenedione (37°C, pH 7.5); 0.00027 mM for 5-[4-(cyclohexylmethoxy)benzylidene]-2,4-thiazolidenedione (37°C, pH 7.5); 0.0006 mM for 5-[4-((1-methyl)-cyclohexylmethoxy)benzylidene]-2,4-thiazolidenedione (37°C, pH 7.5); 0.0009 mM for 5-[4-(cyclohexyloxy)benzylidene]-2,4-thiazolidenedione (37°C, pH 7.5); 0.0012 mM for 5-[4-(benzoxy)benzylidene]-2,4-thiazolidenedione (37°C, pH 7.5); 0.0022 mM for 5-[4-((1-methyl)-cyclohexylmethoxy)benzyl]-2,4-thiazolidenedione (37°C, pH 7.5); 0.005 mM for 5-[4-(cyclohexylbutoxy)benzylidene]-2,4-thiazolidenedione (37°C, pH 7.5); 0.017 mM for 4-methoxybenzylidene-2,4-thiazolidinedione (37°C, pH 7.5); 0.62 mM for 4-methoxybenzyl-2,4-thiazolidinedione (37°C, pH 7.5)

Cho, H.; Oliveira, M.A.; Tai, H.H. Critical residues for the coenzyme specificity of NAD+-dependent 15-hydroxyprostaglandin dehydrogenase (2003), Arch. Biochem. Biophys., 419, 139-146.
Organisms: Homo sapiens
Natural substrates and products: (5Z,13E)-(15S)-11alpha,15-dihydroxy-9-oxoprost-5,13-dienoate + NAD+ -> (5Z,13E)-11alpha-hydroxy-9,15-dioxoprost-5,13-dienoate + NADH + H+
KM: 0.0063 mM for (5Z,13E)-(15S)-11alpha,15-dihydroxy-9-oxoprost-5,13-dienoate (37°C, pH 7.5); 0.013 mM for (5Z,13E)-(15S)-11alpha,15-dihydroxy-9-oxoprost-5,13-dienoate (37°C, pH 7.5, Q15K/W37K double mutant); 0.026 mM for (5Z,13E)-(15S)-11alpha,15-dihydroxy-9-oxoprost-5,13-dienoate (37°C, pH 7.5, Q15K mutant); 0.032 mM for NAD+ (37°C, pH 7.5)
Source tissue: placenta
Variants: A13G/A14S/Q15K/D36S/W37R (no activity); A14S/Q15K/D36S/W37R (no activity); Q15K (approx. 200% of wild-type activity); Q15K/D36A/W37R (no activity with NAD+ as cofactor, low activity with NADP+ as cofactor); Q15K/D36S/W37R (no activity with NAD+ as cofactor, low activity with NADP+ as cofactor); Q15K/W37K (approx. 350% of wild-type activity); Q15K/W37R (approx. 350% of wild-type activity, strong activity with NADP+ as cofactor); Q15R (approx. 100% of wild-type activity); Q15R/W37K (approx. 200% of wild-type activity); Q15R/W37R (approx. 200% of wild-type activity, strong activity with NADP+ as cofactor); W37K (approx. 100% of wild-type activity); W37R (approx. 100% of wild-type activity)
Cloning: expression in Escherichia coli
Purification: recombinant 15-PGDH

Cho, H.; Hamza, A.; Zhan, C.G.; Tai, H.H. Key NAD+-binding residues in human 15-hydroxyprostaglandin dehydrogenase (2005), Arch. Biochem. Biophys., 433, 447-453.
Organisms: Homo sapiens
Natural substrates and products: (5Z,13E)-(15S)-11alpha,15-dihydroxy-9-oxoprost-5,13-dienoate + NAD+ -> (5Z,13E)-11alpha-hydroxy-9,15-dioxoprost-5,13-dienoate + NADH + H+
KM: 0.0012 mM for (5Z,13E)-(15S)-11alpha,15-dihydroxy-9-oxoprost-5,13-dienoate (37°C, pH 7.5, I17L mutant); 0.0026 mM for (5Z,13E)-(15S)-11alpha,15-dihydroxy-9-oxoprost-5,13-dienoate (37°C, pH 7.5, N91D mutant); 0.0034 mM for (5Z,13E)-(15S)-11alpha,15-dihydroxy-9-oxoprost-5,13-dienoate (37°C, pH 7.5); 0.0035 mM for (5Z,13E)-(15S)-11alpha,15-dihydroxy-9-oxoprost-5,13-dienoate (37°C, pH 7.5, V186K mutant); 0.0045 mM for (5Z,13E)-(15S)-11alpha,15-dihydroxy-9-oxoprost-5,13-dienoate (37°C, pH 7.5, V186A mutant); 0.006 mM for (5Z,13E)-(15S)-11alpha,15-dihydroxy-9-oxoprost-5,13-dienoate (37°C, pH 7.5, N91A mutant); 0.011 mM for (5Z,13E)-(15S)-11alpha,15-dihydroxy-9-oxoprost-5,13-dienoate (37°C, pH 7.5, I17A mutant); 0.011 mM for (5Z,13E)-(15S)-11alpha,15-dihydroxy-9-oxoprost-5,13-dienoate (37°C, pH 7.5, I17V mutant); 0.022 mM for (5Z,13E)-(15S)-11alpha,15-dihydroxy-9-oxoprost-5,13-dienoate (37°C, pH 7.5, V186I mutant); 0.022 mM for NAD+ (37°C, pH 7.5, V186K mutant); 0.024 mM for NAD+ (37°C, pH 7.5, V186A mutant); 0.032 mM for NAD+ (37°C, pH 7.5, N91D mutant); 0.038 mM for NAD+ (37°C, pH 7.5); 0.059 mM for NAD+ (37°C, pH 7.5, I17L mutant); 0.098 mM for NAD+ (37°C, pH 7.5, I17V mutant); 0.27 mM for NAD+ (37°C, pH 7.5, V186I mutant); 0.55 mM for NAD+ (37°C, pH 7.5, I17A mutant); 0.72 mM for NAD+ (37°C, pH 7.5, N91A mutant)
kcat: 35 s-1 for NAD+ (37°C, pH 7.5, V186K mutant); 37 s-1 for (5Z,13E)-(15S)-11alpha,15-dihydroxy-9-oxoprost-5,13-dienoate (37°C, pH 7.5, V186K mutant); 42 s-1 for NAD+ (37°C, pH 7.5, N91D mutant); 45 s-1 for (5Z,13E)-(15S)-11alpha,15-dihydroxy-9-oxoprost-5,13-dienoate (37°C, pH 7.5, N91D mutant); 47 s-1 for NAD+ (37°C, pH 7.5); 50 s-1 for (5Z,13E)-(15S)-11alpha,15-dihydroxy-9-oxoprost-5,13-dienoate (37°C, pH 7.5); 70 s-1 for NAD+ (37°C, pH 7.5, V186A mutant); 73 s-1 for (5Z,13E)-(15S)-11alpha,15-dihydroxy-9-oxoprost-5,13-dienoate (37°C, pH 7.5, N91A mutant); 78 s-1 for (5Z,13E)-(15S)-11alpha,15-dihydroxy-9-oxoprost-5,13-dienoate (37°C, pH 7.5, V186A mutant); 91 s-1 for NAD+ (37°C, pH 7.5, N91A mutant); 110 s-1 for NAD+ (37°C, pH 7.5, I17V mutant); 127 s-1 for (5Z,13E)-(15S)-11alpha,15-dihydroxy-9-oxoprost-5,13-dienoate (37°C, pH 7.5, I17A mutant); 129 s-1 for NAD+ (37°C, pH 7.5, I17A mutant); 143 s-1 for (5Z,13E)-(15S)-11alpha,15-dihydroxy-9-oxoprost-5,13-dienoate (37°C, pH 7.5, I17V mutant); 165 s-1 for NAD+ (37°C, pH 7.5, I17L mutant); 210 s-1 for (5Z,13E)-(15S)-11alpha,15-dihydroxy-9-oxoprost-5,13-dienoate (37°C, pH 7.5, I17L mutant); 247 s-1 for NAD+ (37°C, pH 7.5, V186I mutant); 262 s-1 for (5Z,13E)-(15S)-11alpha,15-dihydroxy-9-oxoprost-5,13-dienoate (37°C, pH 7.5, V186I mutant)
Variants: I17A (270% of wild-type activity); I17E (no activity); I17K (no activity); I17L (364% of wild-type activity); I17V (300% of wild-type activity); N91A (136% of wild-type activity); N91D (86% of wild-type activity); N91K (no activity); N91L (no activity); V186A (143% of wild-type activity); V186D (no activity); V186I (468% of wild-type activity); V186K (71% of wild-type activity)
Cloning: expression in Escherichia coli
Purification: recombinant 15-PGDH

Tong, M.; Tai, H.H. 15-Hydroxyprostaglandin dehydrogenase can be induced by dexamethasone and other glucocorticoids at the therapeutic level in A549 human lung adenocarcinoma cells (2005), Arch. Biochem. Biophys., 435, 50-55.
Organisms: Homo sapiens
Natural substrates and products: (5Z,13E)-(15S)-11alpha,15-dihydroxy-9-oxoprost-5,13-dienoate + NAD+ -> (5Z,13E)-11alpha-hydroxy-9,15-dioxoprost-5,13-dienoate + NADH + H+
Source tissue: adenocarcinoma cell line (non-small cell lung carcinoma cell line A549, expression of 15-PGDH is induced by dexamethason, prednisolone, betamethasone and triamcinolone)

Cho, H.; Tai, H.H. Threonine 11 of human NAD(+)-dependent 15-hydroxyprostaglandin dehydrogenase may interact with NAD(+) during catalysis (2002), Prostaglandins, 66, 505-509.
Organisms: Homo sapiens
Natural substrates and products: (5Z,13E)-(15S)-11alpha,15-dihydroxy-9-oxoprost-5,13-dienoate + NAD+ -> (5Z,13E)-11alpha-hydroxy-9,15-dioxoprost-5,13-dienoate + NADH + H+
KM: 0.0071 mM for (5Z,13E)-(15S)-11alpha,15-dihydroxy-9-oxoprost-5,13-dienoate (37°C, pH 7.5); 0.0086 mM for (5Z,13E)-(15S)-11alpha,15-dihydroxy-9-oxoprost-5,13-dienoate (37°C, pH 7.5, T11S mutant); 0.03 mM for NAD+ (37°C, pH 7.5); 0.7 mM for NAD+ (37°C, pH 7.5, T11S mutant)
Specific activity: 0.00083 µmol/min/mg (recombinant 15-PGDH)
Variants: T11A (no activity); T11C (no activity); T11S (110% of wild-type activity)
Cloning: expression of 15-PGDH as GST-fusion in Escherichia coli
Purification: recombinant 15-PGDH

Cho, H.; Tai, H.H. Inhibition of NAD+-dependent 15-hydroxyprostaglandin dehydrogenase (15-PGDH) by cyclooxygenase inhibitors and chemopreventive agents (2002), Prostaglandins, 67, 461-465.
Organisms: Homo sapiens
Natural substrates and products: (5Z,13E)-(15S)-11alpha,15-dihydroxy-9-oxoprost-5,13-dienoate + NAD+ <=> (5Z,13E)-11alpha-hydroxy-9,15-dioxoprost-5,13-dienoate + NADH + H+
Inhibitors (-): 15-deoxy-DELTA12,14-prostaglandin J2 (0.024 mM, 50% inhibition); Berberine (0.023 mM, 50% inhibition); Biochanin A (0.031 mM, 50% inhibition); chalcone (0.016 mM, 50% inhibition); chrysin (0.021 mM, 50% inhibition); ciglitazone (0.003 mM, 50% inhibition); curcumin (0.01 mM, 50% inhibition); DuP 697 (0.022 mM, 50% inhibition); epigallocatechin gallate (0.012 mM, 50% inhibition); Flufenamic acid (0.041 mM, 50% inhibition); flurbiprofen (0.062 mM, 50% inhibition); indomethacin (0.066 mM, 50% inhibition); ketorolac (0.028 mM, 50% inhibition); Meclofenamic acid (0.073 mM, 50% inhibition); Mefenamic acid (0.076 mM, 50% inhibition); MK 886 (0.037 mM, 50% inhibition); N-(2-phenylethyl)-indomethacin amide (0.098 mM, 50% inhibition); N-(3-pyridyl)-indomethacin amide (0.1 mM, 50% inhibition); niflumic acid (0.058 mM, 50% inhibition); nimesulide (0.051 mM, 50% inhibition); NS 398 (0.064 mM, 50% inhibition); resveratrol (0.054 mM, 50% inhibition); rosiglitazone (0.026 mM, 50% inhibition); sulindac (0.041 mM, 50% inhibition); sulindac sulfide (0.018 mM, 50% inhibition); sulindac sulfone (0.038 mM, 50% inhibition); troglitazone (0.34 mM, 50% inhibition)
Localisation: cytosol
Source tissue: placenta
Cloning: expression in Escherichia coli
Purification: recombinant 15-PGDH

Otani, T.; Yamaguchi, K.; Scherl, E.; Du, B.; Tai, H.H.; Greifer, M.; Petrovic, L.; Daikoku, T.; Dey, S.K.; Subbaramaiah, K.; Dannenberg, A.J. Levels of NAD(+)-dependent 15-hydroxyprostaglandin dehydrogenase are reduced in inflammatory bowel disease: evidence for involvement of TNF-alpha (2006), Am. J. Physiol., 290, G361-G368.
Organisms: Homo sapiens
Natural substrates and products: (5Z,13E)-11alpha-hydroxy-9,15-dioxoprost-5,13-dienoate + NADH <=> (5Z,13E)-(15S)-11alpha,15-dihydroxy-9-oxoprost-5,13-dienoate + NAD+ (product: i.e. 15-hydroxyprostaglandin or (15S)-PGE2); key enzyme for metabolic inactivation of prostaglandins, enzyme levels are reduced in inflammatory bowel disease involving TNF-alpha
Cofactors: NAD+; NADH
Inhibitors (-): TNF-alpha suppresses the enzyme expression in colonocytes
Source tissue: colon; colonocyte; HT-29 cell (colon cancer cell line); mucosa (enzyme activity is reduced in inflamed mucosa)
Cloning: transient expression in HT29 cells

Tong, M.; Ding, Y.; Tai, H.H. Histone deacetylase inhibitors and transforming growth factor-beta induce 15-hydroxyprostaglandin dehydrogenase expression in human lung adenocarcinoma cells (2006), Biochem. Pharmacol., 72, 701-709.
Organisms: Homo sapiens
Natural substrates and products: (5Z,13E)-(15S)-11alpha,15-dihydroxy-9-oxoprost-5,13-dienoate + NAD+ -> (5Z,13E)-11alpha-hydroxy-9,15-dioxoprost-5,13-dienoate + NADH + H+ (the enzyme is a putative cyclooxygenase-2 antagonist and and tumor suppressor)
Substrates and products: (5Z,13E)-(15S)-11alpha,15-dihydroxy-9-oxoprost-5,13-dienoate + NAD+ -> (5Z,13E)-11alpha-hydroxy-9,15-dioxoprost-5,13-dienoate + NADH + H+ (i.e. 15-hydroxyprostaglandin or (15S)-PGE2)
Cofactors: NAD+
Inhibitors (-): histone deacetylase inhibitors, such as sodium butyrate, scriptaid, apicidin, and oxamflatin, and transforming growth factor-beta, TGF-beta1, induce enzyme expression in lung adenocarcinoma cells, overview
Source tissue: A-549 cell (lung adenocarcinoma cell line); H1435 cell (lung adenocarcinoma cell line); lung; lung adenocarcinoma cell

Hamza, A.; Cho, H.; Tai, H.H.; Zhan, C.G. Understanding human 15-hydroxyprostaglandin dehydrogenase binding with NAD+ and PGE2 by homology modeling, docking and molecular dynamics simulation (2005), Bioorg. Med. Chem., 13, 4544-4551.
Organisms: Homo sapiens
Reaction and mechanism: (5Z,13E,15S)-11alpha,15-dihydroxy-9-oxoprost-5,13-dienoate + NAD+ = (5Z,13E)-11alpha-hydroxy-9,15-dioxoprost-5,13-dienoate + NADH + H+ (substrate binidng and catalytic mechanism of the enzyme, homology modeling, docking and molecular dynamics simulation, residues Gln148, Ser138, Tyr151, and Lys155 are important, overview)
Natural substrates and products: (5Z,13E)-(15S)-11alpha,15-dihydroxy-9-oxoprost-5,13-dienoate + NAD+ -> (5Z,13E)-11alpha-hydroxy-9,15-dioxoprost-5,13-dienoate + NADH + H+
Substrates and products: (5Z,13E)-(15S)-11alpha,15-dihydroxy-9-oxoprost-5,13-dienoate + NAD+ -> (5Z,13E)-11alpha-hydroxy-9,15-dioxoprost-5,13-dienoate + NADH + H+ (i.e. 15-hydroxyprostaglandin or (15S)-PGE2, substrate binding structure analysis, determination of interactions)
Cofactors: NAD+ (binding structure analysis, determination of interactions)
Subunits: structure analysis using the tertiary complex crystal structure of the enzyme with bound NAD+ and 15-hydroxyprostaglandin, homology modeling, docking and molecular dynamics simulation, three-dimensional structure model, detailed overview

Mann, J.R.; Backlund, M.G.; Buchanan, F.G.; Daikoku, T.; Holla, V.R.; Rosenberg, D.W.; Dey, S.K.; DuBois, R.N. Repression of prostaglandin dehydrogenase by epidermal growth factor and snail increases prostaglandin E2 and promotes cancer progression (2006), Cancer Res., 66, 6649-6656.
Organisms: Homo sapiens
Natural substrates and products: (5Z,13E)-(15S)-11alpha,15-dihydroxy-9-oxoprost-5,13-dienoate + NAD+ -> (5Z,13E)-11alpha-hydroxy-9,15-dioxoprost-5,13-dienoate + NADH + H+ (prostaglandin E2, PGE2, a proinflammatory bioactive lipid, promotes cancer progression by modulating proliferation, apoptosis, and angiogenesis, PGE2 is a downstream product cyclooxygenase and is biochemically inactivated by the enzyme)
Substrates and products: (5Z,13E)-(15S)-11alpha,15-dihydroxy-9-oxoprost-5,13-dienoate + NAD+ -> (5Z,13E)-11alpha-hydroxy-9,15-dioxoprost-5,13-dienoate + NADH + H+ (i.e. 15-hydroxyprostaglandin or (15S)-PGE2)
Cofactors: NAD+
Inhibitors (-): the enzyme expression is suppressed by the epidermal growth factor via snail which interacts through its zinc finger structure, mechanism overview
Source tissue: colonic cancer cell; HCA-7 cell; HCT-116 cell; HCT-15 cell; HT-29 cell; enzyme expression analysis, PGDH expression is repressed in multiple human cancers
Cloning: enzyme expression analysis

Wolf, I.; OKelly, J.; Rubinek, T.; Tong, M.; Nguyen, A.; Lin, B.T.; Tai, H.H.; Karlan, B.Y.; Koeffler, H.P. 15-hydroxyprostaglandin dehydrogenase is a tumor suppressor of human breast cancer (2006), Cancer Res., 66, 7818-7823.
Organisms: Homo sapiens
Natural substrates and products: (5Z,13E)-(15S)-11alpha,15-dihydroxy-9-oxoprost-5,13-dienoate + NAD+ -> (5Z,13E)-11alpha-hydroxy-9,15-dioxoprost-5,13-dienoate + NADH + H+ (catabolism of (15S)-PGE2); the enzyme is a tumor suppressor of human breast cancer, expression of the enzyme and the estrogen receptor is correlated, silencing of the enzyme results in enhanced cancer cell proliferation, the enzyme expression is silenced in vivo in cancer cells due to promoter methylation
Substrates and products: (5Z,13E)-(15S)-11alpha,15-dihydroxy-9-oxoprost-5,13-dienoate + NAD+ -> (5Z,13E)-11alpha-hydroxy-9,15-dioxoprost-5,13-dienoate + NADH + H+ (i.e. 15-hydroxyprostaglandin or (15S)-PGE2)
Cofactors: NAD+
Activators (+): enzyme up-regulation by the tumor suppressor gene CAAT/enhancer binding protein alpha
Inhibitors (-): enzyme down-regulation by estrogen
Source tissue: breast cancer cell (expression of the enzyme and the estrogen receptor is correlated); BT-474 cell; MCF-7 cell (high enzyme expression level); MDA-MB-231 cell (low enzyme expression level); T-47D cell; ZR75-1 cell
Variants: enzyme silencing by RNAi method

Ding, Y.; Tong, M.; Liu, S.; Moscow, J.A.; Tai, H.H. NAD+-linked 15-hydroxyprostaglandin dehydrogenase (15-PGDH) behaves as a tumor suppressor in lung cancer (2005), Carcinogenesis, 26, 65-72.
Organisms: Homo sapiens
Natural substrates and products: (5Z,13E)-(15S)-11alpha,15-dihydroxy-9-oxoprost-5,13-dienoate + NAD+ -> (5Z,13E)-11alpha-hydroxy-9,15-dioxoprost-5,13-dienoate + NADH + H+
Substrates and products: (5Z,13E)-(15S)-11alpha,15-dihydroxy-9-oxoprost-5,13-dienoate + NAD+ -> (5Z,13E)-11alpha-hydroxy-9,15-dioxoprost-5,13-dienoate + NADH + H+ (i.e. 15-hydroxyprostaglandin or (15S)-PGE2)
Cofactors: NAD+
Source tissue: A-549 cell; lung; lung cancer cell
Variants: injection of wild-type enzyme, but not mutant enzyme, into mice transfected with A549 cells, reduces the ability of the cancer cell to proliferate in the mice, transfected A549 cells overexpressing the enzyme undergo apoptosis, overview; Y151F (site-directed mutagenesis, highly reduced activity compared to the enzyme)
pH optimum: 7.5 (assay at)
Temperature optimum: 37 °C (assay at)
Cloning: stable expression of wild-type and mutant enzymes in AD-293 cells using an adenovirus shuttle vector

Tong, M.; Ding, Y.; Tai, H.H. Reciprocal regulation of cyclooxygenase-2 and 15-hydroxyprostaglandin dehydrogenase expression in A549 human lung adenocarcinoma cells (2006), Carcinogenesis, 27, 2170-2179.
Organisms: Homo sapiens
Natural substrates and products: (5Z,13E)-(15S)-11alpha,15-dihydroxy-9-oxoprost-5,13-dienoate + NAD+ -> (5Z,13E)-11alpha-hydroxy-9,15-dioxoprost-5,13-dienoate + NADH + H+ (reciprocal regulation of cyclooxygenase-2 and 15-hydroxyprostaglandin dehydrogenase expression in A549 human lung adenocarcinoma cells, overview)
Substrates and products: (5Z,13E)-(15S)-11alpha,15-dihydroxy-9-oxoprost-5,13-dienoate + NAD+ -> (5Z,13E)-11alpha-hydroxy-9,15-dioxoprost-5,13-dienoate + NADH + H+ (i.e. 15-hydroxyprostaglandin or (15S)-PGE2)
Cofactors: NAD+
Inhibitors (-): interleukin-1beta suppresses the enzyme expression, as well as down-regulation of cyclooxygenase-2 expression, whereas down-regulation of cyclooxygenase-1 has no effect on 15-PGDH expression, overview
Source tissue: A-549 cell (lung adenocarcinoma cell line); lung
Variants: interleukin-1beta suppresses the enzyme expression, as well as down-regulation of cyclooxygenase-2 expression, whereas down-regulation of cyclooxygenase-1 has no effect on 15-PGDH expression, overview, silencing of IL-1beta-induced expression of COX-2 by RNAi method
pH optimum: 8 (assay at)

Tai, H.H.; Cho, H.; Tong, M.; Ding, Y. NAD+-linked 15-hydroxyprostaglandin dehydrogenase: structure and biological functions (2006), Curr. Pharm. Des., 12, 955-962.
Organisms: Homo sapiens
Reaction and mechanism: (5Z,13E,15S)-11alpha,15-dihydroxy-9-oxoprost-5,13-dienoate + NAD+ = (5Z,13E)-11alpha-hydroxy-9,15-dioxoprost-5,13-dienoate + NADH + H+ (residues and domains involved in catalysis and substrate binding, overview)
Natural substrates and products: (5Z,13E)-(15S)-11alpha,15-dihydroxy-9-oxoprost-5,13-dienoate + NAD+ -> (5Z,13E)-11alpha-hydroxy-9,15-dioxoprost-5,13-dienoate + NADH + H+ (transcriptional regulation and biological functions, the enzyme cooperates with cyclooxygenase-2 to control cellular prostaglandin levels, reciprocal regulation of the two enzymes, overview)
Substrates and products: (5Z,13E)-(15S)-11alpha,15-dihydroxy-9-oxoprost-5,13-dienoate + NAD+ -> (5Z,13E)-11alpha-hydroxy-9,15-dioxoprost-5,13-dienoate + NADH + H+ (i.e. 15-hydroxyprostaglandin or (15S)-PGE2, inactivation)
Cofactors: NAD+
Variants: identfication of catalytically important residues by site-directed mutagenesis
Subunits: molecular modeling
Cloning: DNA and amino acid sequence, expression analysis and transcriptional regulation, overview

Backlund, M.G.; Mann, J.R.; Holla, V.R.; Buchanan, F.G.; Tai, H.H.; Musiek, E.S.; Milne, G.L.; Katkuri, S.; DuBois, R.N. 15-Hydroxyprostaglandin dehydrogenase is down-regulated in colorectal cancer (2005), J. Biol. Chem., 280, 3217-3223.
Organisms: Homo sapiens, Mus musculus
Natural substrates and products: (5Z,13E)-(15S)-11alpha,15-dihydroxy-9-oxoprost-5,13-dienoate + NAD+ -> (5Z,13E)-11alpha-hydroxy-9,15-dioxoprost-5,13-dienoate + NADH + H+ (PGE2 degradation) [Mus musculus, Homo sapiens]
Substrates and products: (5Z,13E)-(15S)-11alpha,15-dihydroxy-9-oxoprost-5,13-dienoate + NAD+ -> (5Z,13E)-11alpha-hydroxy-9,15-dioxoprost-5,13-dienoate + NADH + H+ (i.e. 15-hydroxyprostaglandin or PGE2) [Mus musculus, Homo sapiens]
Cofactors: NAD+ [Mus musculus, Homo sapiens]
Activators (+): enzyme expression is inducible by indomethacin in LS174T cells, but not in HCA-7 and HCT-15 cells, and also not in enzyme-deficient HCT-116 [Homo sapiens]
Source tissue: bladder [Homo sapiens]; colorectal cancer cell (the enzyme expression is down-regulated) [Homo sapiens]; DLD-1 cell (low enzyme expression level) [Homo sapiens]; embryo (low enzyme expression level) [Mus musculus]; HCA-7 cell (low enzyme expression level) [Homo sapiens]; HCT-15 cell [Homo sapiens]; HT-29 cell (very low enzyme expression level) [Homo sapiens]; kidney (very low expression level) [Homo sapiens]; kidney (low enzyme expression level) [Mus musculus]; liver [Homo sapiens]; liver (high enzyme expression level) [Mus musculus]; LoVo cell [Homo sapiens]; LS174T cell (very low enzyme expression level) [Homo sapiens]; lung [Homo sapiens]; lung (high enzyme expression level) [Mus musculus]; distribution of enzyme expression in normal and pathological tissues, overview, no enzyme expression in spleen, heart, HCT-116 cells, CacO-2 cells and Colo 201 cells [Homo sapiens]; tissue distribution of enzyme expression, overview, no expression in heart and brain [Mus musculus]; ovary (low enzyme expression level) [Mus musculus]; prostate gland (very low expression level) [Homo sapiens]; small intestine [Homo sapiens]; spleen (low enzyme expression level) [Mus musculus]; SW-480 cell (very low enzyme expression level) [Homo sapiens]; testis (very low enzyme expression level) [Mus musculus]; thymus (low enzyme expression level) [Mus musculus]

Enzyme: EC 1.1.1.141: 15-hydroxyprostaglandin dehydrogenase (NAD+).
Tong 2000, Names used: 15-PGDH; NAD+-linked 15-hydroxyprostaglandin dehydrogenase
Fujimori 2002, Names used: NAD+ dependent PGDH
Tai 2002, Names used: 15-PGDH
Cho 2002a, Names used: 15-PGDH
Cho 2003, Names used: 15-PGDH
Cho 2005, Names used: 15-PGDH
Cho 2002b, Names used: 15-PGDH
Cho 2002c, Names used: NAD+-dependent 15-PGDH
Otani 2006, Names used: 15-PGDH; NAD+-dependent 15-hydroxyprostaglandin dehydrogenase
Tong 2006a, Names used: 15-hydroxyprostaglandin dehydrogenase; 15-PGDH
Hamza 2005, Names used: 15-hydroxyprostaglandin dehydrogenase; 15-PGDH
Mann 2006, Names used: PGDH; prostaglandin dehydrogenase
Wolf 2006, Names used: 15-hydroxyprostaglandin dehydrogenase; 15-PGDH
Ding 2005, Names used: 15-PGDH; NAD+-linked 15-hydroxyprostaglandin dehydrogenase
Tong 2006b, Names used: 15-hydroxyprostaglandin dehydrogenase; 15-PGDH
Tai 2006, Names used: 15-PGDH; NAD+-linked 15-hydroxyprostaglandin dehydrogenase
Backlund 2005, Protein: gene 15-Pgdh [Homo sapiens, Mus musculus]
Backlund 2005, Names used: 15-hydroxyprostaglandin dehydrogenase [Mus musculus, Homo sapiens]; 15-PGDH [Mus musculus, Homo sapiens]